SH2B2
Organism: Homo sapiens
Identifier: O14492
Protein name: SH2B adapter protein 2

Regulation collected from pathway and interaction resources:
1. INSR (Insulin receptor) activates SH2B2 [Cui2007, HPRD, KEGG, Lit-BM-17, PhosphoPoint, Wang; PMID 10196204, 15031295, 17620296]
2. JAK2 (Tyrosine-protein kinase JAK2) acts on SH2B2 [HINT, HPRD, Li2012, PhosphoPoint; PMID 10374881, 10872802, 15767667]
3. NTRK1 (High affinity nerve growth factor receptor) activates SH2B2 [HPRD, KEGG, Lit-BM-17, PhosphoPoint, SIGNOR, SignaLink3, Wang; PMID 9856458, 25921289, 23331499]
4. ERBB2 (Receptor tyrosine-protein kinase erbB-2) acts on SH2B2 [DOMINO, HINT, PhosphoPoint, SPIKE; PMID 16273093, 22973453]
5. KIT (Mast/stem cell growth factor receptor Kit) activates SH2B2 [Cui2007, HPRD, NetPath, PhosphoPoint, Wang; PMID 10872802, 12444928]
6. AKT1 (RAC-alpha serine/threonine-protein kinase) activates SH2B2 [HPRD, HPRD-phos, PhosphoPoint, PhosphoSite, SIGNOR, iPTMnet; PMID 16141217]
7. BTK (Tyrosine-protein kinase BTK) acts on SH2B2 [HPRD, PhosphoPoint; PMID 10872802]
8. FYN (Tyrosine-protein kinase Fyn) acts on SH2B2 [HPRD, PhosphoPoint; PMID 10872802]
9. INS (Insulin) activates SH2B2 [REACH, Wang; PMID 10196204]
10. JAK1 (Tyrosine-protein kinase JAK1) acts on SH2B2 [HPRD, PhosphoPoint; PMID 11751854]
11. JAK3 (Tyrosine-protein kinase JAK3) acts on SH2B2 [HPRD, PhosphoPoint; PMID 10872802]
12. LYN (Tyrosine-protein kinase Lyn) acts on SH2B2 [HPRD, PhosphoPoint; PMID 10872802]
13. NTRK2 (BDNF/NT-3 growth factors receptor) activates SH2B2 [HPRD, KEGG, PhosphoPoint, Wang; PMID 9856458]
14. PDGFRB (Platelet-derived growth factor receptor beta) activates SH2B2 [CA1, Cui2007, Wang; PMID 9989826]
15. SYK (Tyrosine-protein kinase SYK) acts on SH2B2 [HPRD, PhosphoPoint; PMID 10872802]
16. Signalling regulators without a cited paper, each activates SH2B2: BDNF, IRS1, KITLG, NGF, NTF3, NTF4 [Wang]; NTRK3 [KEGG, Wang]
17. Phosphorylation at Ser598 by AKT1 [KEA, SIGNOR; PMID 16141217]
18. Phosphorylation at Ser641 by AKT1 [HPRD; PMID 16141217]
19. Binding partners, no direction known: AR [KEGG]; ASB6 [HPRD, HuRI; PMID 15231829]; GRB2 [CA1, Cui2007, HPRD, KEGG, NetPath, SPIKE, Wang; PMID 9856458, 9233773]; SH2B1 [Lit-BM-17, Wang; PMID 15767667]; SH2B2 [HINT, NetPath; PMID 15378031, 15767667, 9233773]; SHC1 [HPRD, NetPath, SPIKE, Wang; PMID 9233773]; SORBS1 [HPRD, Wang; PMID 11997497]

Intercellular roles and location: intracellular, plasma membrane
NetPath pathways: Brain-derived neurotrophic factor (BDNF); Interleukin-5 (IL-5); Kit Receptor
SignaLink pathways: Receptor tyrosine kinase